Cholesterol biosynthesis
Organism: Gallus gallus. WikiPathways WP833.
This pathway was inferred from Homo sapiens pathway WP197(r21093)] with a 82% conversion rate.
Classified as: cholesterol biosynthetic pathway

Cholesterol is a waxy steroid metabolite found in the cell membranes and transported in the blood plasma of all animals. It is an essential structural component of mammalian cell membranes, where it is required to establish proper membrane permeability and fluidity. In addition, cholesterol is an important component for the manufacture of bile acids, steroid hormones, and several fat-soluble vitamins. Cholesterol is the principal sterol synthesized by animals, but small quantities are synthesized in other eukaryotes, such as plants and fungi. It is almost completely absent among prokaryotes, which include bacteria.

Source: Wikipedia

How the pathway is wired (the order is not curated; it follows the arrows of the diagram):
1. Fatty Acid Degradation leads to Acetyl-CoA
2. Acetyl-CoA leads to HMG-CoA (stimulated by HMGCS1)
3. HMG-CoA leads to Mevalonic acid (stimulated by HMGCR)
4. Mevalonic acid leads to Mevalonic acid-5P (stimulated by MVK)
5. Mevalonic acid-5P leads to Mevalonic acid 5-pyrophosphate (stimulated by PMVK)
6. Mevalonic acid 5-pyrophosphate leads to isopentenyl pyrophosphate (stimulated by MVD)
7. isopentenyl pyrophosphate leads to farnesyl pyrophosphate (stimulated by FDPS)
8. farnesyl pyrophosphate leads to Squalene (stimulated by FDFT1)
9. Squalene leads to (S)-2,3-Epoxysqualene (stimulated by SQLE)
10. (S)-2,3-Epoxysqualene leads to Lanosterin (stimulated by LSS)
11. Lanosterin leads to Lathosterol (stimulated by (NSDHL, SC4MOL (MSMO1), CYP51A1); dashed line)
12. Lathosterol leads to 7-Dehydrocholesterol (stimulated by SC5DL)
13. 7-Dehydrocholesterol leads to Cholesterol (stimulated by DHCR7)
14. Dimethylallylpyrophosphate <-> isopentenyl pyrophosphate (stimulated by IDI1)
15. Dimethylallylpyrophosphate leads to Geranyl-PP (stimulated by FDPS)
16. Geranyl-PP leads to farnesyl pyrophosphate (stimulated by FDPS)

Members (14): NSDHL, FDPS, HMGCS1, MSMO1, SQLE, IDI1, MVD, CYP51A1, HMGCR, DHCR7, PMVK, FDFT1, LSS, MVK

Compounds: (S)-2,3-Epoxysqualene (CHEBI:15441), Mevalonic acid (CAS 150-97-0), farnesyl pyrophosphate (CAS 13058-04-3), Lathosterol (CAS 80-99-9), Lanosterin (CAS 79-63-0), Mevalonic acid 5-pyrophosphate (CAS 1492-08-6), 7-Dehydrocholesterol (CAS 434-16-2), isopentenyl pyrophosphate (CAS 358-71-4), HMG-CoA, Geranyl-PP (CAS 6699-20-3), Cholesterol (CAS 57-88-5), Mevalonic acid-5P (CAS 73566-35-5), Squalene (CAS 111-02-4), Acetyl-CoA, Dimethylallylpyrophosphate (CAS 358-72-5)

Notes on components:
- NSDHL: NAD(P) dependent steroid dehydrogenase-like
References:
- Ohashi M et al. (2003) Localization of mammalian NAD(P)H steroid dehydrogenase-like protein on lipid droplets. J Biol Chem. PMID 12837764
- Gaylor JL (2002) Membrane-bound enzymes of cholesterol synthesis from lanosterol. Biochem Biophys Res Commun. PMID 11969204
- Sagami H et al. (1993) Geranylgeranyl diphosphate synthase catalyzing the single condensation between isopentenyl diphosphate and farnesyl diphosphate. J Biochem. PMID 8407863
- Bard M et al. (1996) Cloning and characterization of ERG25, the Saccharomyces cerevisiae gene encoding C-4 sterol methyl oxidase. Proc Natl Acad Sci U S A. PMID 8552601
- Li L et al. (1996) Characterization of yeast methyl sterol oxidase (ERG25) and identification of a human homologue. J Biol Chem. PMID 8663358
- Noshiro M et al. (1997) Structural and evolutionary studies on sterol 14-demethylase P450 (CYP51), the most conserved P450 monooxygenase: I. Structural analyses of the gene and multiple sizes of mRNA. J Biochem. PMID 9498553
- Liu XY et al. (1999) The gene mutated in bare patches and striated mice encodes a novel 3beta-hydroxysteroid dehydrogenase. Nat Genet. PMID 10369263